MNXR184369: reaction in the MetaNetX namespace

Reaction: a [glycerolipid]-vernolate (MNXM148749) + 2 FERRICYTOCHROME-B5 (MNXM726595) + H2O (WATER) = 2 FERROCYTOCHROME-B5 (MNXM726613) + O2 (MNXM735438) + Linoleoyl-[glycerolipid] (MNXM8846)
Not balanced or not checked.
Compounds:
- a [glycerolipid]-vernolate (MNXM148749; metacycM:Glycerolipid-vernolate), C18H31O2*, charge 0, SMILES [*]C(=O)CCCCCCC/C=C\CC1OC1CCCCC
- FERRICYTOCHROME-B5 (MNXM726595; seedM:cpd27029), C34H30FeN4O4*, charge -1, SMILES [*][Fe-]123N4C5=CC6=C(C=C)C(C)=C(C=C7C(C)=C(CCC(=O)[O-])C(=[N+]71)[CH+]C1=C(CCC(=O)[O-])C(C)=C(C=C4C(C=C)=C5C)N12)N63
- H2O (WATER; mnx:WATER), H2O, charge 0, SMILES [H]O[H]
- FERROCYTOCHROME-B5 (MNXM726613; seedM:cpd27031), C34H30FeN4O4*, charge -2, SMILES [*][Fe-2]123N4C5=CC6=C(C=C)C(C)=C(C=C7C(C)=C(CCC(=O)[O-])C(=[N+]71)[CH+]C1=C(CCC(=O)[O-])C(C)=C(C=C4C(C=C)=C5C)N12)N63
- O2 (MNXM735438; chebi:15379), O2, charge 0, SMILES O=O
- Linoleoyl-[glycerolipid] (MNXM8846; keggC:C21529), C18H31O*, charge 0, SMILES [*]C(=O)CCCCCCC/C=C\C/C=C\CCCCC
EC numbers: 1.14.18.-

The same reaction in each source database:
- ModelSEED rxn42018: O2 + 2 H+ + 2 FERROCYTOCHROME-B5 + Linoleoyl-groups = H2O + 2 FERRICYTOCHROME-B5 + Glycerolipid-vernolate
